KIAA1149: pathway-derived functional interactions
Reactome functional interaction network. Organism: Homo sapiens.

- KIAA1149 acts on [activation] APP.
- KIAA1149 is functionally linked, without direction, to [same reaction] ADAM10.